TRAINED INNATE IMMUNITY AND ITS IMPLICATIONS FOR MUCOSAL IMMUNITY AND INFLAMMATION
TRAINED INNATE IMMUNITY AND ITS IMPLICATIONS FOR MUCOSAL IMMUNITY AND INFLAMMATION. George Hajishengallis, et al. Adv Exp Med Biol. ;1197:11-26. PMC6986364, F2

(A) Trained immunity as induced by β-glucan mediates a myelopoiesis bias in the bone marrow. CMP, common myeloid progenitor; GMP, granulocyte-monocyte progenitor; HSC, hematopoietic stem cell; MPP, multi-potent progenitor. (B) The β-glucan-dependent myelopoiesis bias is mediated by an early-activated IL-1β pathway associated with enhanced glycolysis and lipid metabolism changes in hematopoietic stem and progenitor cells (HSPC) resulting in enhanced cholesterol-rich membrane microdomains and thereby enhanced GM-CSF/CD131 signaling, which drives myelopoiesis. (C) Induction of trained immunity in HSPCs protects them from LPS-induced DNA damage and enables beneficial responses of the bone marrow to a secondary LPS challenge as well as to chemotherapy-induced myelosuppression.

Text mining of the figure suggests these Homo sapiens genes: PSMA7, IL3, CSF2, MATN1, NT5C2, IL18, CSF2RB, FUT1, MPZ, MPHOSPH6, IL1R1, IRF6
